Organism: Mus musculus
Source: CORUM 5.0

Subunits:
- Cnot7
- Rxrb

Complex: Cnot7-Rxrb complex